2-octaprenyl-6-methoxyphenol hydroxylase (ubiH, b2907, UniProt P25534)

Organism: Escherichia coli K-12 MG1655
EC: 1.14.13.-
General function: Involved in oxidoreductase activity
Specific function: Oxygenase that introduces the hydroxyl group at carbon four of 2-octaprenyl-6-methoxyphenol resulting in the formation of 2-octaprenyl-6-methoxy-1,4-benzoquinone

Reactions
2-Polyprenyl-6-methoxyphenol + Oxygen <=> 2-Polyprenyl-6-methoxy-1,4-benzoquinone + Water

Pathways
Secondary Metabolites: Ubiquinol biosynthesis (PW000981); Secondary Metabolites: Ubiquinol biosynthesis 2 (PW002036); Ubiquinone and other terpenoid-quinone biosynthesis (ec00130)

Metabolites
2-methoxy-6-(all-trans-octaprenyl)phenol; 2-Octaprenyl-6-methoxy-1,4-benzoquinol; 2-Octaprenyl-6-methoxyphenol; Hydrogen ion; NADP; NADPH; Oxygen; Water

Gene Ontology
Function: adenyl nucleotide binding; binding; catalytic activity; FAD or FADH2 binding; monooxygenase activity; nucleoside binding; oxidoreductase activity; oxidoreductase activity, acting on paired donors, with incorporation or reduction of molecular oxygen, NADH or NADPH as one donor, and incorporation of one atom of oxygen; purine nucleoside binding
Process: cellular metabolic process; coenzyme metabolic process; cofactor metabolic process; metabolic process; oxidation reduction; oxidoreduction coenzyme metabolic process; ubiquinone biosynthetic process; ubiquinone metabolic process

References
PMID 9278503, PMID 16738553, PMID 1339425